Members of one enzyme class:

- 5' to 3' exodeoxyribonuclease (nucleoside 3'-phosphate-forming). exonucleolytic cleavage in the 5'- to 3'-direction to yield nucleoside 3'-phosphates
- Transferred entry: 3.6.1.72 (DNA-3'-diphospho-5'-guanosine diphosphatase)

These make up enzyme class EC 3.1.12.-: Hydrolases > Acting on ester bonds > Exodeoxyribonucleases producing 3'-phosphomonoesters.
